Interleukin-1 activation of NF-kB through Ajuba
The SQSTM1/p62 UBA domain regulates Ajuba localisation, degradation and NF-κB signalling function. Melanie A. Sultana, et al. PLoS One. 2021;16(11):e0259556. PMC8568271, F5

Upon ligand binding TRAF6 binds to the Interleukin-1 receptor. Ajuba recruits p62 andFIG atypical protein kinase C (aPKC). aPKC phosphorylates the inhibitory kB kinase B, leading to its degradation and the release of NF-kB to affect gene transcription. NF-kB induces expression of p62 and the de-ubiquitination enzyme CYLD. This provides negative feedback to the pathway by de-ubiquitinating TRAF6, a process that is dependent on the UBA domain of p62. As such, the expression of p62 UBA domain mutant proteins does not provide negative feedback to the pathway and NF-kB remains activated.

Automatic matches of the figure's words to Homo sapiens gene names (unchecked): CYLD, TRAF6, AJUBA
